Text mining of the figure suggests these Homo sapiens genes: PTEN, GRB2, PDK1, TSC2, TSC1, RHEB, ELK1, IRS1

Caption: The RAS signaling pathway. This figure and Figures present simplified versions of complex pathways. There are multiple additional connections within each pathway that are not depicted as well as interconnections between pathways. RAS signaling in cancer has two major aspects: the MAP kinase pathway and the PI3K pathway. These regulate cell cycle control, apoptosis, cell metabolism and protein synthesis. Green arrows indicate activation, while red lines indicate inhibition. Abbreviations: RTK, receptor tyrosine kinase; Grb2, growth factor receptor-bound protein, an adaptor protein; SOS, Son of Sevenless, a guanine nucleotide exchange factor for RAS; RAS, a small GTPase; Raf, a serine–threonine kinase; Mek, Map kinase/Erk kinase, a dual-specificity kinase; Erk, extracellular signal-regulated kinase, a serine–threonine kinase; PTEN, phosphatase and tensin homolog deleted on chromosome 10, a lipid phosphatase; PIP2, phosphatidylinositol 4,5-bisphosphate; PIP3, phosphatidylinositol 3,4,5-trisphosphate; PDK1, phosphoinositide-dependent protein kinase 1, a serine–threonine kinase activated by PIP3; AKT, a serine–threonine kinase; TSC1,2, tuberous sclerosis proteins, GTPase-activating proteins for Rheb; Rheb, RAS homolog enriched in brain, a small GTPase; mTORC1, mechanistic target of rapamycin, a multiprotein complex regulating metabolism; FOXO, forkhead box O, transcription factors involved in control of apoptosis.
Paper: Addressing cancer signal transduction pathways with antisense and siRNA oligonucleotides. Rudolph L Juliano. NAR Cancer. 2020 Sep;2(3):zcaa025. PMC7520847, Figure 1
Pathway figure: RAS signaling pathway
